Pathway: iron-sulfur cluster biosynthesis
Organism: Histophilus somni (strain 129Pt) (Haemophilus somnus)

Class: Cofactor biosynthesis

Member: Cysteine desulfurase IscS, gene iscS (HS_0281), UniProt Q0I1L2, EC 2.8.1.7
  (sulfur carrier)-H + L-cysteine = (sulfur carrier)-SH + L-alanine [RHEA:43892]
  Cofactors: pyridoxal 5'-phosphate
  Location: Cytoplasm
  Function: Master enzyme that delivers sulfur to a number of partners involved in Fe-S cluster assembly, tRNA modification or cofactor biosynthesis. Catalyzes the removal of elemental sulfur atoms from cysteine to produce alanine. Functions as a sulfur delivery protein for Fe-S cluster synthesis onto IscU, an Fe-S scaffold assembly protein, as well as other S acceptor proteins.
  Evidence for the pathway: by sequence model
